# TAF1A
Organism: Homo sapiens
Identifier: Q15573
Protein name: TATA box-binding protein-associated factor RNA polymerase I subunit A

Regulation collected from pathway and interaction resources:
1. SIRT1 (NAD-dependent protein deacetylase sirtuin-1) inhibits TAF1A [SPIKE; PMID 19796927]
2. SP1 (Transcription factor Sp1) activates TAF1A [SPIKE; PMID 18809386]
3. Signalling regulators without a cited paper, each activates TAF1A: KAT2B [Wang]
4. NPM1 (Nucleophosmin) induces transcription of TAF1A [TRRUST; PMID 17069796]
5. Binding partners, no direction known: SET [HINT, HPRD, SPIKE; PMID 11163245, 17318177, 16189514]; TAF1B [HINT, HPRD, IntAct, SPIKE, Wang; PMID 17318177, 33961781, 7801123, 16713569]; TAF1C [HINT, HPRD, SPIKE, Wang; PMID 33961781, 7801123, 16713569]; TAF1D [HINT, Lit-BM-17; PMID 17318177, 19615732, 33961781, 26186194]; TBP [HINT, HPRD, IntAct, Lit-BM-17, SPIKE; PMID 15315821, 17318177, 26496610, 33961781, 35271311, 7801123, 16713569]; TP53 [HPRD, SPIKE; PMID 10913176, 16713569]

Intercellular roles and location: intracellular